SPDL1: pathway-derived functional interactions
Reactome functional interaction network. Organism: Homo sapiens.

- SPDL1 is acted on by [catalysis, same complex, shared input] PLK1.
- SPDL1 is acted on by [catalysis] CCNB1, CCNB2, CDK1, ESPL1.
- SPDL1 is acted on by [expression control, same complex, shared input] RAD21, SMC3.
- SPDL1 is functionally linked, without direction, to [same complex, same reaction, shared input] CDC42, DIAPH2.
- SPDL1 is functionally linked, without direction, to [same complex, shared input] AHCTF1, AURKB, B9D2, BIRC5, BUB1, BUB1B, BUB3, CDC20, CDCA5, CDCA8, CENPA, CENPC, CENPE, CENPF, CENPH, CENPI, CENPK, CENPL, CENPM, CENPN, CENPO, CENPP, CENPQ, CENPS, CENPT, CENPU, CKAP5, CLASP1, CLASP2, CLIP1, DSN1, DYNC1H1, DYNC1I1, DYNC1I2, DYNC1LI1, DYNC1LI2, DYNLL1, DYNLL2, EML4, ERCC6L, INCENP, ITGB3BP, KIF18A, KIF2A, KIF2B, KIF2C, KNL1, KNTC1, MAD1L1, MAD2L1, MAPRE1, MIS12, NDC80, NDE1, NDEL1, NSL1, NUDC, NUF2, NUP107, NUP133, NUP160, NUP37, NUP43, NUP85, NUP98, PAFAH1B1, PDS5A, PDS5B, PMF1, PPP1CC, RANBP2, RANGAP1, RCC2, RPS27, SEC13, SEH1L, SGO1, SGO2, SKA1, SKA2, SMC1A, SPC24, SPC25, STAG1, STAG2, TAOK1, WAPL, XPO1, ZW10, ZWILCH, ZWINT.